Organism: Homo sapiens

Regulation collected from pathway and interaction resources:
Binding partners, no direction known: PIH1D2 [HuRI, IntAct; PMID 25416956, 32296183]; SERGEF [HINT, HPRD, HuRI, IntAct, Lit-BM-17, SPIKE; PMID 14980502, 33961781, 32296183, 17145710]

Intercellular roles and location: intracellular

Target: DPH3
Identifier: Q96FX2
Protein name: Diphthamide biosynthesis protein 3